MNXR137069: 2',3'-Cyclic GMP transport via proton symport

Reaction: PMF (MNXM01) [side 1] + 2',3'-cyclophospho-GMP (MNXM733912) [side 1] = PMF (MNXM01) [side 2] + 2',3'-cyclophospho-GMP (MNXM733912) [side 2]
Mass and charge balanced. Transport between compartments.

The same reaction in each source database:
- ModelSEED rxn12547 (2',3'-Cyclic GMP transport via proton symport): H+ [outside] + 2',3'-Cyclic GMP [outside] = H+ [inside] + 2',3'-Cyclic GMP [inside]
